STIL (Homo sapiens): relations recorded in Comparative Toxicogenomics Database
This database curates links between chemicals and genes. Its gene-to-gene pairs are inferred by rule, often only because both genes are linked to the same chemical, so the cited papers may not show a direct effect.

STIL has its state changed by AQP7 [PMID 11972053, 32406909]; AQP9 [PMID 11972053, 19341753, 32406909]; AS3MT [PMID 28537708, 32406909]; CTSL [PMID 23968587, 32406909]; GSTO1 [PMID 16930657, 32406909]; PNP [PMID 12928150, 19248796, 32406909]; SLCO1B1 [PMID 16479312, 32406909].
STIL is affected by (+)-catechin [PMID 24763279]; 17beta-estradiol [PMID 19167446, 20106945, 25210133]; 2,3,7,8-tetrachlorodibenzodioxine [PMID 20106945, 21632981, 21802500, 22574217, 32109520]; 2-palmitoylglycerol [PMID 37199045]; Dasatinib [PMID 20579391]; Enterolactone [PMID 19167446]; L-BMAA [PMID 29098664]; Resveratrol [PMID 15767336, 19167446, 23557933]; SP2509 [PMID 29581250]; aflatoxin B1 [PMID 20106945]; all-trans-retinoic acid [PMID 33167477]; aristolochic acid A [PMID 33212167]; arsenite(3-) [PMID 32406909]; azathioprine [PMID 22623647]; benzo[a]pyrene [PMID 21802500, 30157460, 32234424, 32417428]; benzo[a]pyrene diol epoxide I [PMID 20382639]; bis(2-chloroethyl) sulfide [PMID 25102026]; bisphenol A [PMID 25181051, 29275510, 31601247]; calcitriol [PMID 21592394]; coumestrol [PMID 19167446]; cyclosporin A [PMID 20106945, 21632981]; diallyl trisulfide [PMID 34995734]; dioxygen [PMID 26516004]; disodium selenite [PMID 24383545]; formaldehyde [PMID 20655997].
STIL is affected by methyl methanesulfonate [PMID 23649840]; palbociclib [PMID 22869556]; paracetamol [PMID 22230336]; quercetin [PMID 21632981]; quinolin-8-ol [PMID 21632981]; sunitinib [PMID 31533062]; testosterone [PMID 21592394]; troglitazone [PMID 19140230]; urethane [PMID 28818685].
STIL is in a complex with G3BP1.